COPS8 (COP9 constitutive photomorphogenic homolog subunit 8 (Arabidopsis))
Signalling relations curated in SPIKE. Organism: Homo sapiens.

- Interacts with: GFER [PMID 15304329]